Automatic matches of the figure's words to Homo sapiens gene names (unchecked): TPO, EPO, EPOR, MPL, MPI, GRB2, JAK2, CBL, NF1, TET2

Caption: Mechanisms and pathways targeted by mutations in MPN. Schematic diagram of pathways involved in MPN pathogenesis. Red boxes summarize germ line and somatic mutations in MPN and MPN-like phenotypes. Clonal advantage based on cytokine hypersensitivity can be triggered by genetic defects directly targeting cytokine receptors, such as MPL mutations and EPO-R C-terminal truncations, as well as mutations affecting elements of downstream signaling cascades. Defects identified so far in MPN predominantly activate the JAK-STAT and the mitogen-activated protein kinase (MAPK) pathways. Gain-of-function mutations in JAK2 (JAK2-V617F and JAK2 exon 12 mutations) directly affect signal transduction, whereas loss of function mutations in CBL and NF1 intervene indirectly. The ubiquitin ligase CBL regulates the degradation of surface receptors and JAK2. NF1, a GTPase activating protein decreases signal potential of Ras, an important protooncogene in the MAPK pathway. Besides defects in cytokine signal transduction, mutations potentially directly affecting gene transcription have been found in TET2. TET2 might be involved in epigenetic transcriptional regulation by enzymatically catalyzing the conversion of 5-methylcytosine to 5-hydroxymethylcytosine, as shown for another TET family member TET1.
Paper: Molecular basis and clonal evolution of myeloproliferative neoplasms. Roland Jäger, et al. Haematologica. 2010 Apr;95(4):526-529. PMC2857179, F1
Pathway figure: Mechanisms and pathways targeted by mutations in MPN
